Alb-Tgfbr2 complex
Rattus norvegicus, CORUM

Functions: transforming growth factor beta receptor signaling pathway
Disease: OMIM:600669 Epilepsy, idopathic generalized, susceptibility to
Purification: coimmunoprecipitation
Reference: PMID 19605630

Subunits (2):
- Alb (albumin): Serum albumin
- Tgfbr2 (transforming growth factor, beta receptor 2): TGF-beta receptor type-2
